# SCF-Ylr352w ubiquitin ligase complex
Organism: Saccharomyces cerevisiae S288C
Complex Portal accession: CPX-3253
Assembly: Heteropentamer

SCF-Ylr352w is a member of the SCF (Skp1-Cullin-F-box) E3 ubiquitin ligase family, in which the F-box protein, Lug1, forms the substrate recognition subunit. The cellular role of this complex is unknown. The complex may form a homodimer.

Gene Ontology: ubiquitin-dependent protein catabolic process (GO:0006511); SCF ubiquitin ligase complex (GO:0019005); ubiquitin protein ligase activity (GO:0061630)

Components:
- CDC34 (Ubiquitin-conjugating enzyme E2-34 kDa, UniProt P14682), 1 copy
- SKP1 (Suppressor of kinetochore protein 1, UniProt P52286), 1 copy
- YLR352W (F-box protein YLR352W, UniProt Q06479), 1 copy
- HRT1 (RING-box protein HRT1, UniProt Q08273), 1 copy
- CDC53 (Cell division control protein 53, UniProt Q12018), 1 copy

EC: 6.3.2.19
Evidence: biological system reconstruction evidence based on inference from background scientific knowledge used in manual assertion (ECO:0005547)
References: PMID 15571813, PMID 15688063, PMID 19882662, PMID 11283612